Pla2r1 (MGI:MGI:102468)
GO-CAM causal activity model. Organism: Mus musculus.

Annotated activities:
- Pla2r1 has signaling receptor activity [sequence similarity: PMID 8550569]
Other statements:
- Pla2r1 (part of signaling receptor complex) [sequence orthology: PMID 23382219]